TSPY2: innate immunity interactions
Curated in InnateDB. Organism: Homo sapiens.

APP physically associates with TSPY2 (physical association). protein array, PMID 21832049